MNXR153792: 13-methyl-tetra-decanoyl-ACP malonyl-acyl-carrier-protein C-acyltransferase decarboxylating

Reaction: 13-methyl-tetra-decanoyl-ACP (MNXM1091611) + carboxyacetyl-[acyl-carrier protein] (MNXM731937) = 15-methyl-3-oxo-hexa-decanoyl-ACP (MNXM1091626) + CO2 (MNXM13) + acyl carrier protein
Not balanced or not checked.
Compounds:
- 13-methyl-tetra-decanoyl-ACP (MNXM1091611; biggM:13mtdACP)
- carboxyacetyl-[acyl-carrier protein] (MNXM731937; chebi:17330), C3H3O3S*, charge 0, SMILES [*]SC(=O)CC(=O)O
- 15-methyl-3-oxo-hexa-decanoyl-ACP (MNXM1091626; biggM:15m3ohdACP)
- CO2 (MNXM13; chebi:16526), CO2, charge 0, SMILES O=C=O
- acyl carrier protein (named as in the source reaction)

The same reaction in each source database:
- BiGG 13MTDAM (13-methyl-tetra-decanoyl-ACP malonyl-acyl-carrier-protein C-acyltransferase decarboxylating): Acyl carrier protein + CO2 CO2 + 15-methyl-3-oxo-hexa-decanoyl-ACP = H+ + Malonyl-[acyl-carrier protein] + 13-methyl-tetra-decanoyl-ACP
